MALSU1 (Homo sapiens): relations recorded in Comparative Toxicogenomics Database
Gene-to-gene relations here were derived automatically, often by joining two papers through a shared chemical. They need not mean that one gene acts on the other.

MALSU1 has its state changed by AQP7 [PMID 11972053, 32406909]; AQP9 [PMID 11972053, 19341753, 32406909]; AS3MT [PMID 28537708, 32406909]; CTSL [PMID 23968587, 32406909]; GSTO1 [PMID 16930657, 32406909]; OGA; PNP [PMID 12928150, 19248796, 32406909]; SLCO1B1 [PMID 16479312, 32406909].
MALSU1 is affected by 4,4'-sulfonyldiphenol [PMID 34186270]; N(alpha)-methyl-L-tryptophan [PMID 31054353]; all-trans-retinoic acid [PMID 33167477]; arsenite(3-) [PMID 32406909]; copper(II) sulfate [PMID 19549813]; cyclosporin A [PMID 25562108]; diethylstilbestrol [PMID 36621641]; doxorubicin [PMID 29803840]; enzyme inhibitor [PMID 23301498]; ketoconazole [PMID 36621641]; leflunomide [PMID 28988120, 29427785]; methyl methanesulfonate [PMID 23649840]; quercetin [PMID 21632981]; ribonucleotide; sodium arsenite [PMID 21457566]; valproic acid [PMID 23179753, 25979313, 29154799].
MALSU1 is in a complex with G3BP1.